Steroids
Mus musculus, Comparative Toxicogenomics Database, MeSH D013256

Interactions in context:
- PAPPA protein affects the chemical synthesis of Steroids (PMID 20130263)
- RDH9 protein results in increased metabolism of Steroids (PMID 17270348)

Effects on cell and tissue processes:
- [Paraquat results in increased steroid biosynthetic process] which results in increased abundance of Steroids, in Mesencephalon (PMID 36108500)
